Candidate Homo sapiens genes, from OCR of the figure and alias matching: MAPK3, MAPK1, VEGFD, VEGFB, PGF, VEGFA, VEGFC

Caption: Reactive oxygen species (ROS) generation and modulation of cell signaling events. The four mitochondrial complexes embedded in the mitochondrial inner membrane—complexes I, II, III and IV—are responsible for electron transfer. ROS can be generated by complexes I, II and III. ROS produced by complexes I and II are primarily located in the matrix, while complex III can generate O2• in both the intermembrane space and matrix. Nevertheless, intermembrane ROS translocate to the cytosol and cellular trigger events; ROS can stabilize HIFα under hypoxic conditions, and this stabilization subsequently induces VEGF expression to promote endothelial cell proliferation and angiogenesis. ROS can also initiate the ERK signaling pathway, promoting cell proliferation and survival and anchorage-independent growth. Moreover, they can lead to genomic instability and induce cancer progression.
Paper: The Role of Necroptosis in ROS-Mediated Cancer Therapies and Its Promising Applications. Sheng-Kai Hsu, et al. Cancers (Basel). 2020 Aug;12(8):2185. PMC7465132, Figure 1
Pathway figure: Reactive oxygen species (ROS) generation and modulation of cell signaling events
